Pentose phosphate pathway in Lactiplantibacillus plantarum JDM1
Subsystem of Koduru2022 - Lactobacillus plantarum JDM1 (BioModels MODEL2210190007), a genome-scale metabolic model of Lactiplantibacillus plantarum JDM1. It holds 14 reactions and 20 genes.

- ATP + Deoxyribose → 2-Deoxy-D-ribose 5-phosphate + ADP + H+ in the cytosol. Deoxyribokinase (EC 2.7.1.15), encoded by COBRAProtein241 [lp_0500] or COBRAProtein242 [lp_2251] or COBRAProtein243 [lp_3660].
- ATP + D-Gluconate → 6-Phospho-D-gluconate + ADP + H+ in the cytosol. gluconokinase (EC 2.7.1.12), encoded by COBRAProtein362 [GntK] or COBRAProtein363 [JDM1_RS05295].
- 6-Phospho-D-gluconate + NAD+ → CO2 + NADH + D-Ribulose 5-phosphate in the cytosol. phosphogluconate dehydrogenase, encoded by COBRAProtein552 [JDM1_RS06525].
- alpha-D-Ribose 5-phosphate ⇌ D-Ribulose 5-phosphate in the cytosol. ribose-5-phosphate isomerase (EC 5.3.1.6), encoded by COBRAProtein664 [JDM1_RS01555] or COBRAProtein665 [JDM1_RS02720].
- ATP + D-Ribose → ADP + H+ + alpha-D-Ribose 5-phosphate in the cytosol. ribokinase (EC 2.7.1.15), encoded by COBRAProtein649 [JDM1_RS09510] or COBRAProtein650 [JDM1_RS14720].
- ATP + alpha-D-Ribose 5-phosphate ⇌ AMP + H+ + 5-Phospho-alpha-D-ribose 1-diphosphate in the cytosol. phosphoribosylpyrophosphate synthetase (EC 2.7.6.1), encoded by COBRAProtein620 [JDM1_RS01945] or COBRAProtein621 [JDM1_RS09030].
- alpha-D-Ribose 5-phosphate + D-Xylulose 5-phosphate ⇌ Glyceraldehyde 3-phosphate + Sedoheptulose 7-phosphate in the cytosol. transketolase (EC 2.2.1.1), encoded by COBRAProtein706 [JDM1_RS14200] or COBRAProtein705 [JDM1_RS04460].
- Glyceraldehyde 3-phosphate + Sedoheptulose 7-phosphate ⇌ D-Erythrose 4-phosphate + D-Fructose 6-phosphate in the cytosol. transaldolase (EC 2.2.1.2), encoded by COBRAProtein696 [JDM1_RS10520] or COBRAProtein697 [JDM1_RS14205].
- D-Erythrose 4-phosphate + D-Xylulose 5-phosphate ⇌ D-Fructose 6-phosphate + Glyceraldehyde 3-phosphate in the cytosol. transketolase (EC 2.2.1.1), encoded by COBRAProtein706 [JDM1_RS14200] or COBRAProtein705 [JDM1_RS04460].
- Sedoheptulose 1,7-bisphosphate ⇌ Dihydroxyacetone phosphate + D-Erythrose 4-phosphate in the cytosol. Sedoheptulose 1 7 bisphosphate D glyceraldehyde 3 phosphate lyase (EC 4.1.2.13), encoded by COBRAProtein256 [JDM1_RS01435].
- Diphosphate + Sedoheptulose 7-phosphate ⇌ H+ + Phosphate + Sedoheptulose 1,7-bisphosphate in the cytosol. ATP Sedoheptulose 7 phosphate 1 phosphotransferase (EC 2.7.1.11), encoded by COBRAProtein542 [JDM1_RS07985].
- ATP + L-Ribulose → ADP + H+ + L-Ribulose 5-phosphate in the cytosol. L-ribulokinase (L-ribulose) (EC 2.7.1.16), encoded by COBRAProtein651 [JDM1_RS14285].
- L-Xylulose 5-phosphate ⇌ L-Ribulose 5-phosphate in the cytosol. L ribulose 5 phosphate 3 epimerase (EC 5.1.3.22), encoded by COBRAProtein295 [JDM1_RS13970].
- ATP + Ribitol → ADP + H+ + D-Ribitol 5-phosphate in the cytosol. L-ribulokinase (ribitol) (EC 2.7.1.16), encoded by COBRAProtein651 [JDM1_RS14285].

Genes: COBRAProtein241, COBRAProtein242, COBRAProtein243, COBRAProtein362, COBRAProtein363, COBRAProtein620, COBRAProtein621, COBRAProtein649, COBRAProtein650, COBRAProtein651, COBRAProtein664, COBRAProtein665, COBRAProtein696, COBRAProtein697, COBRAProtein706, COBRAProtein705, COBRAProtein256, COBRAProtein552, COBRAProtein542, COBRAProtein295